Saccharomyces cerevisiae S288C: enzymatic reactions outside pathways, no EC number

Source: YeastCyc

Reactions:
- L-homoserine => (2Z)-2-aminobut-2-enoate + H2O (RXN-14049)
   enzyme: cystathionine gamma-lyase, encoded by CYS3 (YAL012W)
- L-cystathionine => L-cysteine + (2Z)-2-aminobut-2-enoate (RXN-14048)
   enzyme: cystathionine γ-lyase, encoded by CYS3 (YAL012W); cofactors: pyridoxal 5'-phosphate; evidence: experimental, PMID 8335636
- biotin + ATP + H+ => biotinyl-5'-adenylate + diphosphate (EC 6.3.4.15; RXN0-7192)
   enzyme: biotin--[acetyl-CoA-carboxylase] ligase, encoded by BPL1 (YDL141W)
- a reduced thioredoxin + a [2-Cys peroxiredoxin] with a disulfide bond => an oxidized thioredoxin + a [2-Cys peroxiredoxin] with reduced L-cysteine residues (EC 1.11.1.15; RXN0-5468)
   enzyme: peroxiredoxin, encoded by HYR1 (YIR037W)
   enzyme: alkyl hydroperoxide reductase, encoded by AHP1 (YLR109W)
   enzyme: thioredoxin peroxidase, encoded by DOT5 (YIL010W)
   enzyme: thioredoxin-peroxidase, encoded by TSA1 (YML028W), TSA2 (YDR453C)
- 5'-(5'-diphosphoadenosine)-ribonucleotide-[tRNAHis] + GTP => 5'-triphospho-guanosine-ribonucleotide-[tRNAHis] + AMP + H+ (RXN-12504)
   enzyme: tRNAHis guanylyltransferase, encoded by THG1 (YGR024C); cofactors: Mg2+; evidence: experimental, PMID 14633974
- 5'-phospho-ribonucleotide-[tRNAHis] + ATP + H+ => 5'-(5'-diphosphoadenosine)-ribonucleotide-[tRNAHis] + diphosphate (RXN-12503)
   enzyme: tRNAHis adenylyltransferase, encoded by THG1 (YGR024C); cofactors: Mg2+; evidence: experimental, PMID 14633974
- [(R)-lipoyl]adenylate + [glycine cleavage system lipoyl-carrier protein]-L-lysine => a [glycine-cleavage complex H protein] N6-[(R)-lipoyl]-L-lysine + AMP + 2 H+ (EC 2.7.7.63; RXN-13039)
   enzyme: putative lipoate--protein ligase, encoded by AIM22 (YJL046W)
- 3-hydroxy-L-kynurenine + 2-oxoglutarate <=> 4-(2-amino-3-hydroxyphenyl)-2,4-dioxobutanoate + L-glutamate (EC 2.6.1.7; RXN-10721)
   enzyme: kynurenine--oxoglutarate transaminase, encoded by BNA3 (YJL060W)
- ATP + a [protein]-L-serine => ADP + a [protein]-O-phospho-L-serine + H+ (EC 2.7.11.11, 2.7.12.1; 2.7.12.1-RXN)
   enzyme: cAMP-dependent protein kinase, encoded by TPK3 (YKL166C), TPK1 (YJL164C), TPK2 (YPL203W)
   enzyme: Meiotic and Centromere regulatory ser, tyr-Kinase, encoded by MCK1 (YNL307C)
- an N6-L-threonylcarbamoyladenine37 in tRNA + ATP <=> a cyclic N6-L-threonylcarbamoyladenosine 37 in tRNA + ADP + phosphate (RXN0-7115)
   enzyme: tRNA threonylcarbamoyladenosine dehydratase, encoded by YHR003C, YKL027W
- D-threo-isocitrate + NADP+ <=> oxalosuccinate + NADPH + H+ (EC 1.1.1; RXN-9951)
   enzyme: NADP-dependent isocitrate dehydrogenase, encoded by IDP2 (YLR174W), IDP3 (YNL009W), IDP1 (YDL066W)
- oxalosuccinate + H+ <=> 2-oxoglutarate + CO2 (EC 4.1.1; RXN-8642)
   enzyme: NADP-dependent isocitrate dehydrogenase, encoded by IDP2 (YLR174W), IDP3 (YNL009W), IDP1 (YDL066W)
- a [protein] S-acetyl-L-cysteine + acetyl-CoA <=> acetoacetyl-CoA + a [protein]-L-cysteine (RXN-20155)
   enzyme: acetyl-CoA C-acetyltransferase, encoded by ERG10 (YPL028W)
   enzyme: acetyl-CoA C-acyltransferase, encoded by POT1 (YIL160C)
- acetyl-CoA + a [protein]-L-cysteine <=> a [protein] S-acetyl-L-cysteine + coenzyme A (RXN-20154)
   enzyme: acetyl-CoA C-acetyltransferase, encoded by ERG10 (YPL028W)
   enzyme: acetyl-CoA C-acyltransferase, encoded by POT1 (YIL160C)
- 5'-triphospho-guanosine-ribonucleotide-[tRNAHis] + H2O => 5'-phospho-guanosine-ribonucleotide-[tRNAHis] + diphosphate + H+ (RXN-19968)
   enzyme: tRNA guanylyltransferase, encoded by THG1 (YGR024C)
- L-kynurenine + 2-oxoglutarate <=> L-glutamate + 4-(2-aminophenyl)-2,4-dioxobutanoate (EC 2.6.1.7; 2.6.1.7-RXN)
   enzyme: kynurenine--oxoglutarate transaminase, encoded by BNA3 (YJL060W)
- a [2-Cys peroxiredoxin] with reduced L-cysteine residues + an organic hydroperoxide => a [2-Cys peroxiredoxin] with hydroxylated L-cysteine + an alcohol (RXN-19953)
   enzyme: peroxiredoxin, encoded by HYR1 (YIR037W)
- a [2-Cys peroxiredoxin] with hydroxylated L-cysteine => a [2-Cys peroxiredoxin] with a disulfide bond + H2O (RXN-19954)
   enzyme: peroxiredoxin, encoded by HYR1 (YIR037W)
- L-cystathionine => 2-aminoprop-2-enoate + L-homocysteine (EC 4.4.1.8; RXN-15131)
   enzyme: putative cystathionine beta-lyase, encoded by YHR112C
   enzyme: cysteine-S-conjugate beta-lyase, encoded by IRC7 (YFR055W)
